SULT2B1 (Homo sapiens): relations recorded in Recon X
The pairs below are inferred automatically from reactions and complexes. Any citations are for those, not for the pair itself.

SULT2B1 catalyses a step that follows the step catalysed by ABCA1 [PMID 9799594, 10655069, 12145317, 12600718]; PAPSS1 [PMID 2268288, 8185618, 9576487, 9668121, 9771708, 9799594 and 7 more]; PAPSS2 [PMID 2268288, 8185618, 9576487, 9668121, 9771708, 9799594 and 7 more]; SLC35B2 [PMID 9799594, 12145317, 12716889]; STS [PMID 1606923, 9799594, 10049998, 12145317, 16054388, 16855051].
SULT2B1 catalyses a step that precedes the step catalysed by BPNT1 [PMID 2268288, 8185618, 9799594, 10224133, 11416019, 11457664 and 3 more]; STS [PMID 1606923, 9799594, 10049998, 12145317, 16855051].
SULT2B1 controls consumption of 3'-phosphonato-5'-adenylyl sulfate(4-) [PMID 2268288, 8185618, 9799594, 11416019, 11457664, 12145317 and 2 more]; cholesterol [PMID 9799594, 11416019, 12145317, 12730293]; pregnenolone [PMID 9799594, 11457664, 12145317, 16855051].
SULT2B1 controls production of adenosine 3',5'-bismonophosphate(4-) [PMID 2268288, 8185618, 9799594, 11416019, 11457664, 12145317 and 2 more]; cholesterol sulfate [PMID 9799594, 12145317]; pregnenolone sulfate [PMID 9799594, 11457664, 12145317].